MNXR172411: reaction in the MetaNetX namespace

Reaction: mTOR_Raptor (MNXM1099886) + FKBP38 (MNXM1099889) = mTOR_Raptor_FKBP38 (MNXM1099890)
Not balanced or not checked.
Compounds:
- mTOR_Raptor (MNXM1099886; sabiorkM:30425)
- FKBP38 (MNXM1099889; sabiorkM:30428)
- mTOR_Raptor_FKBP38 (MNXM1099890; sabiorkM:30429)

The same reaction in each source database:
- SABIO-RK 14565: mTOR_Raptor + FKBP38 = mTOR_Raptor_FKBP38
